Equation: a fatty acyl-CoA + H2O = a fatty acid + CoA + H(+)
Participants:
- a fatty acyl-CoA [fatty acyl-CoA(4−)]: CHEBI:77636; formula C22H31N7O17P3SR, charge -4; SMILES *C(=O)SCCNC(=O)CCNC(=O)[C@H](O)C(C)(C)COP(=O)([O-])OP(=O)([O-])OC[C@H]1O[C@@H](n2cnc3c(N)ncnc32)[C@H](O)[C@@H]1OP(=O)([O-])[O-]
- H2O [water]: CHEBI:15377; formula H2O, charge 0; SMILES O
- a fatty acid [fatty acid anion]: CHEBI:28868; formula CO2R, charge -1; SMILES *C(=O)[O-]
- CoA [coenzyme A(4−)]: CHEBI:57287; formula C21H32N7O16P3S, charge -4; SMILES CC(C)(COP(=O)([O-])OP(=O)([O-])OC[C@H]1O[C@@H](n2cnc3c(N)ncnc32)[C@H](O)[C@@H]1OP(=O)([O-])[O-])[C@@H](O)C(=O)NCCC(=O)NCCS
- H(+) [hydron]: CHEBI:15378; formula H, charge 1; SMILES [H+]
Reaction SMILES (left to right): *C(=O)SCCNC(=O)CCNC(=O)[C@H](O)C(C)(C)COP(=O)([O-])OP(=O)([O-])OC[C@H]1O[C@@H](N2C=NC3=C2N=CN=C3N)[C@H](O)[C@@H]1OP(=O)([O-])[O-].[H]O[H]>>*C(=O)[O-].CC(C)(COP(=O)([O-])OP(=O)([O-])OC[C@H]1O[C@@H](N2C=NC3=C2N=CN=C3N)[C@H](O)[C@@H]1OP(=O)([O-])[O-])[C@@H](O)C(=O)NCCC(=O)NCCS.[H+]
Status: approved, chemically balanced.
Specific form of: an acyl-CoA + H2O = a carboxylate + CoA + H(+) (RHEA:70423)
General form of 4 reaction(s):
- a very long-chain fatty acyl-CoA + H2O = a very long-chain fatty acid + CoA + H(+) (RHEA:67072)
- a long-chain fatty acyl-CoA + H2O = a long-chain fatty acid + CoA + H(+) (RHEA:67680)
- a short-chain fatty acyl-CoA + H2O = a short-chain fatty acid + CoA + H(+) (RHEA:68180)
- a medium-chain fatty acyl-CoA + H2O = a medium-chain fatty acid + CoA + H(+) (RHEA:68184)

Enzymes curated in Swiss-Prot (24 proteins, 17 organisms):
- Arabidopsis thaliana (Mouse-ear cress): ACH2 (F4HU51; experimental; PMID:11171266, PMID:14660652); CNTE1 (Q5FYU1; by similarity)
- Escherichia coli (strain K12): tesA (P0ADA1; physiological direction left-to-right; experimental; PMID:4554913, PMID:9070299); yigI (P0ADP2; experimental; PMID:35876515); tesB (P0AGG2; physiological direction left-to-right; experimental; PMID:10876240, PMID:14707139, PMID:1645722, PMID:18702504, PMID:20547355, PMID:24271180)
- Homo sapiens (Human): ACOT13 (Q9NPJ3; physiological direction left-to-right; experimental; PMID:19170545)
- Mus musculus (Mouse): Acot13 (Q9CQR4; physiological direction left-to-right; experimental; PMID:19405909)
- Mycobacterium tuberculosis (strain ATCC 25618 / H37Rv): fcoT (P9WM67; experimental; PMID:17524985); tesA (P9WQD5; experimental; PMID:31388991)
- Saccharomyces cerevisiae (strain ATCC 204508 / S288c) (Baker's yeast): ATF1 (P40353; experimental; PMID:28160314)
- Escherichia coli O157:H7: tesB (P0AGG3; physiological direction left-to-right; by similarity)
- Escherichia coli O6:H1 (strain CFT073 / ATCC 700928 / UPEC): tesA (P0ADA2; physiological direction left-to-right; by similarity); yigI (P0ADP3; by similarity)
- Haemophilus influenzae (strain ATCC 51907 / DSM 11121 / KW20 / Rd): tesB (P44498; physiological direction left-to-right; by similarity)
- Mycobacterium bovis (strain ATCC BAA-935 / AF2122/97): tesA (P63461; by similarity); fcoT (P64686; by similarity)
- Mycobacterium leprae (strain TN): tesA (Q9Z5K4; by similarity)
- Mycobacterium marinum (strain ATCC BAA-535 / M): tesA (B2HIN3; by similarity)
- Mycobacterium tuberculosis (strain CDC 1551 / Oshkosh): fcoT (P9WM66; by similarity); tesA (P9WQD4; by similarity)
- Pongo abelii (Sumatran orangutan) (Pongo pygmaeus abelii): ACOT13 (Q5R833; physiological direction left-to-right; by similarity)
- Salmonella typhi: yigI (P0A1U1; by similarity)
- Salmonella typhimurium (strain LT2 / SGSC1412 / ATCC 700720): yigI (P0A1U0; by similarity)
- Shigella flexneri: yigI (P0ADP4; by similarity)

Literature: PMID:16940157, PMID:9163348, PMID:7906114, PMID:15007068, PMID:19453107, PMID:8446599, PMID:11673457

Enzyme classification: EC 3.1.2.20, acyl-CoA hydrolase
Gene Ontology function: GO:0047617 fatty acyl-CoA hydrolase activity
Cross-references: EcoCyc ACYL-COA-HYDROLASE-RXN; MetaCyc ACYL-COA-HYDROLASE-RXN; KEGG R00383
Rhea entry RHEA:16781.
